Signed pathway graph from Reactome. Organism: Homo sapiens.

O-acetylcholine activates or gives rise to (+) Acetate; Choline
ACHE activates or gives rise to (+) Choline
SLC22A2 activates or gives rise to (+) Arterenol

Genes (2): ACHE, SLC22A2

Pathway: Neurotransmitter Clearance In The Synaptic Cleft